# TRAFD1
Organism: Homo sapiens
Identifier: O14545
Protein name: TRAF-type zinc finger domain-containing protein 1

Regulation collected from pathway and interaction resources:
- E2F4 (Transcription factor E2F4) regulates transcription of TRAFD1 [HTRIdb; PMID 17531812]
- FOXP3 (Forkhead box protein P3) regulates transcription of TRAFD1 [HTRIdb; PMID 20554955]
- Binding partners, no direction known: CFTR [HINT, IntAct; PMID 26618866, 35156780]; NGLY1 [HuRI, IntAct; PMID 25416956, 31515488, 32296183]; TRAF6 [HPRD, SPIKE; PMID 16221674]

Intercellular roles and location: intracellular